Kinetic measurements of one enzymatic reaction
Eubacterium barkeri: 2-hydroxymethylglutarate dehydrogenase (EC 1.1.1.291), Hgd (Q0QLF5). Source: Molecular and functional analysis of nicotinate catabolism in Eubacterium barkeri (PMID 16894175).
  forward direction; pH 9.2; concentration(NAD+) 0.005 M, Km(2-(Hydroxymethyl)glutarate) 0.0011 M
  forward direction; pH 9.2; concentration(2-(Hydroxymethyl)glutarate) 0.01 M, Km(NAD+) 0.0001 M

Reaction: NAD+ + 2-(Hydroxymethyl)glutarate <-> NADH + 2-Formylglutarate (SABIO-RK)
MetaNetX Reaction: MNXR172544